A compound

## Properties
Formula: C6H13NO4
Exact mass: 163.0845
Mol weight: 163.17

Name of this compound: Deoxynojirimycin
KEGG compound C16843
Also called: Moranolin

## Comment
Same as: D09605

## Cross-references
CAS: 19130-96-2
PubChem: 96023367
KNApSAcK: C00029420
PDB-CCD: NOJ[PDBj]
NIKKAJI: J261.805B
